EC 1.97.1.1: chlorate reductase (BRENDA) (part 1 of 2)
Reaction: reduced acceptor + Chlorate = acceptor + H2O + Chlorite
Class: Oxidoreductases > Other oxidoreductases > Sole sub-subclass for oxidoreductases that do not belong in the other subclasses
Synonyms: chlorate reductase, chlorate reductase C, clr, ClrA, NarGH, PCR, perchlorate reductase, reductase, chlorate
BRENDA pathways: non-pathway related
MetaCyc pathways: chlorate reduction

Protein:
- Proteus mirabilis, Pseudomonas sp., Pseudomonas sp. PDA, Ideonella dechloratans, Alicycliphilus denitrificans, Alicycliphilus denitrificans BC, Alicycliphilus sp., Stutzerimonas chloritidismutans, Stutzerimonas chloritidismutans AW-1(T), Dechlorosoma sp., Dechlorosoma sp. KJ / ATCC BAA-592, Azospira oryzae, Dechloromonas agitata, Dechloromonas hortensis, Dechlorospirillum anomalous, Dechlorospirillum anomalous NCCB100047, Marinobacter vinifirmus, Marinobacter vinifirmus P4B1, Vibrio dechloraticans, Vibrio dechloraticans Cuznesove B-1168, Wolinella succinogenes, Wolinella succinogenes HAP-1, Rhodoplanes elegans, Rhodoplanes elegans DSM 11970, Rhodoplanes piscinae, Rhodoplanes piscinae DSM 19946, Rhodoplanes roseus, Rhodoplanes roseus DSM 5909 [Oltmann 1976, Steinberg 2005, Karlsson 2005, Weelink 2008, Baecklund 2009, Mehboob 2009, Bansal 2009, Bansal 2011, Liebensteiner 2016, Barnum 2020]
- ATCC 202172; bacterium perc1ace [Giblin 2001]
- B 10, E1F1, AD2, C2; Rhodobacter capsulatus [Roldan 1994]
- DSM 11199; Azospira oryzae, Azospira oryzae GR-1 [Kengen 1999]
- DSM 158; Cereibacter sphaeroides [Roldan 1994]
- DSMZ no. 15637; Dechloromonas hortensis [Bansal 2009]
- K12, chlorate resistant mutant chl. C-; Escherichia coli [Azoulay 1971]
- a meso philic bacteriumisolated from an underground gas storage reservoir with methanol as substrate and perchlorate as electron acceptor. The isolate is able to respire with (per)chlorate, nitrate, and CO2; Sporomusa sp., Sporomusa sp. An4 [Balk 2010]
- a municipal wastewater treatment plant; Ideonella dechloratans, Ideonella dechloratans CCUG 30898 [Liebensteiner 2016]
- a sewage treatment plant; Dechlorospirillum anomalous, Dechlorospirillum anomalous 7JB116 [Liebensteiner 2016]
- enzyme formed during anaerobic growth without nitrate; Proteus mirabilis [Oltmann 1979]
- formerly Dechlorosoma sp. KJ; Dechlorosoma sp., Dechlorosoma sp. KJ / ATCC BAA-592 [Steinberg 2005]
- isolated from Marina; Arcobacter sp. CAB, Sedimenticola selenatireducens CUZ [Liebensteiner 2016]
- isolated from Saltern; Haloferax denitrificans, Haloferax denitrificans S1 [Liebensteiner 2016]
- isolated from a hot spring; Moorella glycerini, Moorella glycerini JW/AS-Y6 [Liebensteiner 2016]
- isolated from a hydrothermal spring; Moorella humiferrea, Moorella humiferrea 64-FGQ [Liebensteiner 2016]
- isolated from a mix of soil, sediment, and waste sludge; Dechloromonas agitata, Dechloromonas agitata CKB [Liebensteiner 2016]
- isolated from a salt pond; Haloferax mediterranei, Haloferax mediterranei R-4 [Liebensteiner 2016]
- isolated from a solar saltern; Haloferax gibbonsii, Haloferax gibbonsii Ma 2.38 [Liebensteiner 2016]
- isolated from a subbmarine hot spring; Archaeoglobus fulgidus, Archaeoglobus fulgidus VC-16 [Liebensteiner 2016]
- isolated from activated sludge; Azospira oryzae, Azospira oryzae GR-1, Dechloromonas sp., Dechloromonas sp. JM, Sulfurospirillum multivorans [Liebensteiner 2016]
- isolated from amrine sediment; Sedimenticola selenatireducens NSS [Liebensteiner 2016]
- isolated from amrine sediment; isolated from Marina; Sedimenticola selenatireducens [Liebensteiner 2016]
- isolated from an anaerobic chlorate-reducing reactor; Stutzerimonas chloritidismutans AW1 [Liebensteiner 2016]
- isolated from an anaerobic chlorate-reducing reactor; isolated from an anaerobic wastewater treatment reactor; Stutzerimonas chloritidismutans [Liebensteiner 2016]
- isolated from an anaerobic sludge, solid waste digester; Moorella stamsii, Moorella stamsii E3-O [Liebensteiner 2016]
- isolated from an anaerobic sludge, thermophilic bioreactor; Moorella mulderi, Moorella mulderi TMS [Liebensteiner 2016]
- isolated from an anaerobic wastewater treatment reactor; Stutzerimonas chloritidismutans ASK1 [Liebensteiner 2016]
- isolated from an underground gas storage reservoir; Moorella perchloratireducens, Moorella perchloratireducens An10, Sporomusa ovata, Sporomusa ovata An4 [Liebensteiner 2016]
- isolated from dead Sea sediment; Haloferax volcanii, Haloferax volcanii DS2 [Liebensteiner 2016]
- isolated from grass roots; Azospirillum lipoferum, Azospirillum lipoferum VPI Sp 59b [Liebensteiner 2016]
- isolated from groundwater; Azospira sp., Azospira sp. Perc1ace [Liebensteiner 2016]
- isolated from marine sediment; Shewanella algae, Shewanella algae ACDC [Liebensteiner 2016]
- isolated from pristine soil; Dechloromonas hortensis, Dechloromonas hortensis MA-1 [Liebensteiner 2016]
- isolated from salt pools; Haloarcula vallismortis [Liebensteiner 2016]
- isolated from sediment; Dechloromonas aromatica, Dechloromonas aromatica RCB [Liebensteiner 2016]
- isolated from sewage; Acinetobacter thermotoleranticus [Liebensteiner 2016]
- isolated from the Dead Sea; Haloarcula marismortui [Liebensteiner 2016]
- strain JJ; no activity in Dechloromonas aromatica [Liebensteiner 2016]
- clrA (P60068) (subunit alpha); Ideonella dechloratans [Lindqvist 2012]
- clrA (P60068), clrB (P60069), clrC (P60000) (subunits alpha, beta, and gamma); Ideonella dechloratans [Hellberg Lindqvist 2015]
- narG (I3R9M9), narH (I3R9M8) (I3R9M9: alpha-subunit (narG), I3R9M8: beta subunit (narH)); Haloferax mediterranei, Haloferax mediterranei ATCC 33500 [Martínez-Espinosa 2015]
- P83448, P83449, P83450 (P83448: N-terminal sequence of the alpha subunit; P83449: N-terminal sequence of the beta subunit; P83450: N-terminal sequence of the gamma subunit); Stutzerimonas chloritidismutans, Stutzerimonas chloritidismutans AW-1 / DSM 13592 [Wolterink 2003]
- Q4G1W2, Q84AD6 (Q4G1W2: beta subunit; transcription occurs only under anaerobic (per)chlorate reducung conditions; Q84AD6: alpha subunit precursor; transcription occurs only under anaerobic (per)chlorate reducung conditions); Dechloromonas agitata [Bender 2005]

Natural substrates and products:
- AH2 + chlorate -> A + H2O + chlorite; Dechloromonas hortensis [Bansal 2009]
- AH2 + chlorate -> A + H2O + chlorite (the 6 kDa periplasmatic cytochrome c is able to act as an electron donor in the reaction); Ideonella dechloratans [Baecklund 2009]
- AH2 + chlorate -> A + H2O + chlorite (the reaction is part of a n-alkanes degradation pathway with chlorate as the electron acceptor, C10H22 + ClO3- are converted into HCO3- + Cl- + H2O + H+); Stutzerimonas chloritidismutans, Stutzerimonas chloritidismutans AW-1 / DSM 13592, Stutzerimonas chloritidismutans AW-1(T) [Mehboob 2009]
- AH2 + chlorate -> A + H2O + chlorite (the reaction is part of a proposed benzene degradation pathway with chlorate as the electron acceptor, benzene + ClO3- are converted into CO2 + Cl- + H2O); Alicycliphilus denitrificans, Alicycliphilus denitrificans BC [Weelink 2008]
- AH2 + perchlorate -> ?; Dechlorosoma sp., Dechloromonas hortensis, Dechlorosoma sp. KJ / ATCC BAA-592 [Bansal 2009]
- chlorate + reduced electron acceptor -> chlorite + H2O + oxidized electron acceptor (dissimilatory chlorate reduction, chlorate serves as terminal electron acceptor); Stutzerimonas chloritidismutans, Stutzerimonas chloritidismutans AW-1 / DSM 13592 [Wolterink 2003]
- chlorate + reduced electron acceptor -> chlorite + H2O + oxidized electron acceptor (electron transport during anaerobic respiration); Proteus mirabilis [Oltmann 1976]
- chlorate + reduced electron acceptor -> chlorite + H2O + oxidized electron acceptor (enables the use of chlorate for respiration); Pseudomonas sp., Dechlorosoma sp., Pseudomonas sp. PDA, Dechlorosoma sp. KJ / ATCC BAA-592 [Steinberg 2005]
- chlorate + reduced electron acceptor -> chlorite + H2O + oxidized electron acceptor (enzyme probably acts as electron carrier, integral to the multienzyme system that produces gaseous H2 during the fermentation of glucose); Proteus mirabilis [Oltmann 1976]
- chlorate + reduced electron acceptor -> chlorite + H2O + oxidized electron acceptor (important enzyme in bacterial treatment of bleach effluents in pulp and paper industry); Ideonella dechloratans [Karlsson 2005]
- perchlorate + reduced electron acceptor -> chlorate + H2O + oxidized electron acceptor; Dechlorosoma sp., Dechlorosoma sp. KJ / ATCC BAA-592 [Steinberg 2005]
- reduced acceptor + chlorate -> acceptor + H2O + chlorite; Haloarcula marismortui, Haloarcula vallismortis, Haloferax volcanii, Haloferax mediterranei, Archaeoglobus fulgidus, Wolinella succinogenes, Ideonella dechloratans, Haloferax denitrificans, Azospira oryzae, Dechloromonas sp., Dechloromonas agitata, Shewanella algae, Dechloromonas aromatica, Alicycliphilus denitrificans, Stutzerimonas chloritidismutans, Dechloromonas hortensis, Sporomusa ovata, Arcobacter sp. CAB, Acinetobacter thermotoleranticus, Sedimenticola selenatireducens, Vibrio dechloraticans, Moorella perchloratireducens, Haloferax gibbonsii, Ideonella dechloratans CCUG 30898, Dechloromonas agitata CKB, Wolinella succinogenes HAP-1, Sedimenticola selenatireducens CUZ, Dechloromonas sp. JM, Stutzerimonas chloritidismutans AW1, Dechloromonas aromatica RCB, Moorella perchloratireducens An10, Azospira oryzae GR-1, Vibrio dechloraticans Cuznesove B-1168, Haloferax denitrificans S1, Stutzerimonas chloritidismutans ASK1, Archaeoglobus fulgidus VC-16, Haloferax volcanii DS2, Dechloromonas hortensis MA-1, Alicycliphilus denitrificans BC, Haloferax mediterranei R-4, Sedimenticola selenatireducens NSS, Sporomusa ovata An4, Haloferax gibbonsii Ma 2.38, Shewanella algae ACDC, Rhodoplanes roseus, Rhodoplanes roseus DSM 5909 [Liebensteiner 2016, Hellberg Lindqvist 2015, Barnum 2020]
- reduced acceptor + perchlorate -> acceptor + H2O + chlorate; Haloarcula marismortui, Haloarcula vallismortis, Haloferax mediterranei, Archaeoglobus fulgidus, Wolinella succinogenes, Sulfurospirillum multivorans, Haloferax denitrificans, Azospira oryzae, Azospirillum lipoferum, Dechloromonas sp., Dechloromonas agitata, Dechloromonas aromatica, Dechloromonas hortensis, Sporomusa ovata, Dechlorospirillum anomalous, Arcobacter sp. CAB, Sedimenticola selenatireducens, Marinobacter vinifirmus, Vibrio dechloraticans, Moorella perchloratireducens, Moorella glycerini, Moorella mulderi, Moorella stamsii, Moorella humiferrea, Haloferax gibbonsii, Azospira sp., Dechloromonas agitata CKB, Wolinella succinogenes HAP-1, Moorella humiferrea 64-FGQ, Moorella glycerini JW/AS-Y6, Sedimenticola selenatireducens CUZ, Dechloromonas sp. JM, Azospirillum lipoferum VPI Sp 59b, Dechloromonas aromatica RCB, Moorella perchloratireducens An10, Azospira oryzae GR-1, Vibrio dechloraticans Cuznesove B-1168, Marinobacter vinifirmus P4B1, Haloferax denitrificans S1, Dechlorospirillum anomalous 7JB116, Azospira sp. Perc1ace, Archaeoglobus fulgidus VC-16, Dechloromonas hortensis MA-1, Haloferax mediterranei R-4, Moorella mulderi TMS, Sedimenticola selenatireducens NSS, Sporomusa ovata An4, Haloferax gibbonsii Ma 2.38, Moorella stamsii E3-O [Liebensteiner 2016]
- reduced acceptor + perchlorate -> acceptor + H2O + perchlorite; Rhodoplanes elegans, Rhodoplanes piscinae, Rhodoplanes elegans DSM 11970, Rhodoplanes piscinae DSM 19946 [Barnum 2020]

Substrates and products:
- a c-type cytochrome from Ideonella dechloratans donates electrons to Clr in vitro; Ideonella dechloratans [Hellberg Lindqvist 2015]
- no activity with chlorate; Rhodoplanes elegans, Rhodoplanes piscinae, Rhodoplanes elegans DSM 11970, Rhodoplanes piscinae DSM 19946 [Barnum 2020]
- no activity with perchlorate; Rhodoplanes roseus, Rhodoplanes roseus DSM 5909 [Barnum 2020]
- bromate + reduced electron acceptor -> bromite + H2O + oxidized electron acceptor; Azospira oryzae, Azospira oryzae GR-1, Ideonella dechloratans [Kengen 1999, Karlsson 2005]
- bromate + reduced methyl viologen -> bromite + H2O + methyl viologen; Stutzerimonas chloritidismutans, Stutzerimonas chloritidismutans AW-1 / DSM 13592 [Wolterink 2003]
- chlorate + reduced benzyl viologen <=> chlorite + H2O + benzyl viologen; Escherichia coli [Azoulay 1971]
- chlorate + reduced electron acceptor -> chlorite + H2O + oxidized electron acceptor; Cereibacter sphaeroides, Ideonella dechloratans [Roldan 1994, Karlsson 2005]
- chlorate + reduced electron acceptor -> chlorite + H2O + oxidized electron acceptor (FMN and riboflavin less effective, not: reduced pyridine nucleotides); Escherichia coli [Azoulay 1971]
- chlorate + reduced electron acceptor -> chlorite + H2O + oxidized electron acceptor (e.g. benzyl viologen, most effective); Escherichia coli [Azoulay 1971]
- chlorate + reduced electron acceptor -> chlorite + H2O + oxidized electron acceptor (methyl viologen); Rhodobacter capsulatus, Azospira oryzae, Azospira oryzae GR-1 [Roldan 1994, Kengen 1999]
- chlorate + reduced electron acceptor -> chlorite + H2O + oxidized electron acceptor (the bacterium reduces perchlorate and chlorate completely to chloride); Sporomusa sp., Sporomusa sp. An4 [Balk 2010]
- chlorate + reduced electron acceptor -> chlorite + H2O + oxidized electron acceptor (the only known substrate is chlorate); Proteus mirabilis [Oltmann 1976, Oltmann 1979]
- chlorate + reduced electron acceptor => chlorite + H2O + oxidized electron acceptor; Alicycliphilus sp. [Weelink 2008]
- chlorate + reduced methyl viologen -> chlorite + H2O + methyl viologen; Pseudomonas sp., Dechlorosoma sp., Pseudomonas sp. PDA, Dechlorosoma sp. KJ / ATCC BAA-592, Stutzerimonas chloritidismutans, Stutzerimonas chloritidismutans AW-1 / DSM 13592, Haloferax mediterranei, Haloferax mediterranei ATCC 33500 [Steinberg 2005, Wolterink 2003, Martínez-Espinosa 2015]
- chlorite + H2O + FMN <=> chlorate + FMNH2; Escherichia coli [Azoulay 1971]
- chlorite + H2O + riboflavin <=> chlorate + reduced rboflavin; Escherichia coli [Azoulay 1971]
- ferricytochrome c + chlorate -> ferrocytochrome c + H2O + chlorite; Ideonella dechloratans [Hellberg Lindqvist 2015]
- iodate + reduced electron acceptor -> iodite + H2O + oxidized electron acceptor; Azospira oryzae, Azospira oryzae GR-1 [Kengen 1999]
- nitrate + reduced electron acceptor -> nitrite + H2O + oxidized electron acceptor; Azospira oryzae, Azospira oryzae GR-1, bacterium perc1ace [Kengen 1999, Giblin 2001]
- perchlorate + reduced electron acceptor -> chlorate + H2O + oxidized electron acceptor; Azospira oryzae, Azospira oryzae GR-1, bacterium perc1ace [Kengen 1999, Giblin 2001]
- perchlorate + reduced methyl viologen -> chlorate + H2O + methyl viologen; Dechlorosoma sp., Dechlorosoma sp. KJ / ATCC BAA-592 [Steinberg 2005]
- perchlorate + reduced methyl viologen -> chlorate + H2O + methyl viologen (very low activity compared to clorate); Pseudomonas sp., Pseudomonas sp. PDA [Steinberg 2005]

Cofactors:
- cytochrome c; Ideonella dechloratans [Hellberg Lindqvist 2015]
- cytochrome c (6 kDa periplasmatic cytochrome c); Ideonella dechloratans [Baecklund 2009]
- heme b; Ideonella dechloratans [Karlsson 2005]
- molybdenum cofactor (molybdo-enzyme); Proteus mirabilis [Oltmann 1979]
- molybdopterin (sequence contains a molybdopterin-binding domain); Dechloromonas agitata [Bender 2005]

Metals and ions:
- Fe (contains iron: 30.6 mol, based of apparent molecular mass of 420000 Da); Azospira oryzae [Kengen 1999]
- Fe2+ (in cytochrome c); Ideonella dechloratans [Hellberg Lindqvist 2015]
- Iron (non-heme iron); Ideonella dechloratans [Karlsson 2005]
- Iron (nonheme iron); Stutzerimonas chloritidismutans [Wolterink 2003]
- Iron (sequence contains four cysteine-rich clusters for Fe-S center binding); Dechloromonas agitata [Bender 2005]
- Mo (contains molybdenum: 2.9 mol, based of apparent molecular mass of 420000 Da); Azospira oryzae [Kengen 1999]
- Mo (molybdo-enzyme); Proteus mirabilis [Oltmann 1979]
- Molybdenum (bound to enzyme); Stutzerimonas chloritidismutans, Ideonella dechloratans [Wolterink 2003, Karlsson 2005]
- NaCl (the maximum specific chlorate reductase activity is detected in the presence of low NaCl concentrations at 35 °C. At salt concentrations higher than 0.4 M, the maximum specific activity can be detected at higher temperatures (between 40°C and 45°C)); Haloferax mediterranei [Martínez-Espinosa 2015]
- Se (contains selenium 2.9 mol, based of apparent molecular mass of 420000 Da); Azospira oryzae [Kengen 1999]

Inhibitors (-):
- not inhibited by azide; Proteus mirabilis, Escherichia coli [Oltmann 1976, Azoulay 1971]
- p-chloromercuribenzoate; Escherichia coli [Azoulay 1971]

KM:
- 0.005 mM for Chlorate; Azospira oryzae [Kengen 1999]
- 0.027 mM for perchlorate; Azospira oryzae [Kengen 1999]
- 0.06 mM for reduced benzyl viologen; Escherichia coli [Azoulay 1971]
- 0.159 mM for Chlorate (pH 7.0, 30°C); Stutzerimonas chloritidismutans [Wolterink 2003]
- 0.19 mM for FMN; Escherichia coli [Azoulay 1971]
- 0.25 mM for Chlorate; Escherichia coli [Azoulay 1971]
- 0.62 mM for riboflavin; Escherichia coli [Azoulay 1971]
- 2.4 mM for Chlorate (pH 8, 40°C); Haloferax mediterranei [Martínez-Espinosa 2015]

kcat:
- 46 s-1 for Chlorate (pH 8, 40°C); Haloferax mediterranei [Martínez-Espinosa 2015]

kcat/KM:
- 19 mM-1 s-1 for Chlorate (pH 8, 40°C); Haloferax mediterranei [Martínez-Espinosa 2015]

Specific activity:
- 0.006 µmol/min/mg (anaerobic); Proteus mirabilis [Oltmann 1976]
- 0.009 µmol/min/mg (anaerobic + 0.35% KNO3); Proteus mirabilis [Oltmann 1976]
- 0.3 µmol/min/mg (cells grown on acetate and chlorate); Alicycliphilus sp. [Weelink 2008]
- 0.4 µmol/min/mg (benzene- and chlorate-grown cells); Alicycliphilus sp. [Weelink 2008]
- 0.4 µmol/min/mg (cell extract); Alicycliphilus denitrificans [Weelink 2008]
- 11.4 µmol/min/mg (activity of chlorate reductase of strain AW-1 grown on acetate and chlorate); Stutzerimonas chloritidismutans [Mehboob 2009]
- 26.4 µmol/min/mg; Azospira oryzae [Kengen 1999]
- 26.6 µmol/min/mg (activity of chlorate reductase of strain AW-1 grown on n-decane and chlorate); Stutzerimonas chloritidismutans [Mehboob 2009]
- 42 µmol/min/mg (purified enzyme, pH 7.0, 30°C); Stutzerimonas chloritidismutans [Wolterink 2003]

Function:
- the genes for the enzymes chlorate reductase (clrABDC) and chlorite dismutase, necessary for chlorate metabolism and probably acquired by lateral gene transfer, are located in a gene cluster that also includes other genes potentially important for chlorate metabolism. Among those are a gene for cytochrome c (cyc) whose gene product may serve as an electron carrier during chlorate reduction, a cofactor biosynthesis gene (mobB) and a predicted transcriptional regulator (arsR); Ideonella dechloratans [Hellberg Lindqvist 2015]
- evolution (the enzyme belongs to the dimethylsulfoxide (DMSO) reductase family, and a subfamily that participates in a key step of the chlorine cycle); Rhodoplanes elegans, Rhodoplanes piscinae [Barnum 2020]
- evolution (the enzyme belongs to the dimethylsulfoxide (DMSO) reductase family, and group 3 ClrA proteins subfamily that participates in a key step of the chlorine cycle. The Rhodoplanes roseus chlorate reductase has other substantial differences to previously characterized chlorate reductases); Rhodoplanes roseus [Barnum 2020]
- physiological function (a soluble periplasmic c-type cytochrome from Ideonella dechloratans donates electrons to Clr in vitro); Ideonella dechloratans [Hellberg Lindqvist 2015]
- physiological function (the enzyme participates in a key step of the chlorine cycle, perchlorate and chlorate being used as respiratory electron acceptors); Rhodoplanes roseus [Barnum 2020]
- physiological function (the enzyme participates in a key step of the chlorine cycle, perchlorate is used as respiratory electron acceptor); Rhodoplanes elegans [Barnum 2020]
- physiological function (the enzyme participates in a key step of the chlorine cycle, perchlorate is used as respiratory electron acceptors); Rhodoplanes piscinae [Barnum 2020]
- physiological function (the reduction of chlorate is one alternative to derive energy in an anoxic environment); Ideonella dechloratans, Shewanella algae, Alicycliphilus denitrificans, Stutzerimonas chloritidismutans, Acinetobacter thermotoleranticus, Sedimenticola selenatireducens [Liebensteiner 2016]
- physiological function (the reduction of chlorate is one alternative to derive energy in an anoxic environment. Perchlorate reductases are periplasmic heterodimers of PcrA and PcrB, carrying a Mo-bis (pyranopterin guanine dinucleotide) cofactor and iron-sulfur clusters. Electrons are transferred from a membrane-associated, proton pumping c cytochrome of the NapC/NrfH family to PcrA. PcrC, a soluble multiheme c cytochrome, is predicted to participate in electron transport reactions); Haloarcula marismortui, Haloarcula vallismortis, Haloferax volcanii, Haloferax mediterranei, Archaeoglobus fulgidus, Wolinella succinogenes, Sulfurospirillum multivorans, Haloferax denitrificans, Azospira oryzae, Azospirillum lipoferum, Dechloromonas sp., Dechloromonas agitata, Dechloromonas aromatica, Dechloromonas hortensis, Sporomusa ovata, Dechlorospirillum anomalous, Arcobacter sp. CAB, Marinobacter vinifirmus, Vibrio dechloraticans, Moorella perchloratireducens, Moorella glycerini, Moorella mulderi, Moorella stamsii, Moorella humiferrea, Haloferax gibbonsii, Azospira sp. [Liebensteiner 2016]
- physiological function (the reduction of chlorate is one alternative to derive energy in an anoxic environment.Perchlorate reductases are periplasmic heterodimers of PcrA and PcrB, carrying a Mo-bis (pyranopterin guanine dinucleotide) cofactor and iron-sulfur clusters. Electrons are transferred from a membrane-associated, proton pumping c cytochrome of the NapC/NrfH family to PcrA. PcrC, a soluble multiheme c cytochrome, is predicted to participate in electron transport reactions); Sedimenticola selenatireducens [Liebensteiner 2016]

Expression:
- up-regulated (both chlorite dismutase and chlorate reductase are expressed during aerobic growth. Transfer to anaerobic conditions with chlorate results in significantly enhanced enzyme activities and mRNA levels for both enzymes. Absence of oxygen is necessary for the induction to occur. Chlorate reductase shows about 200-times higher enzyme activity in anaerobically induced cells, whereas the increase in mRNA is only about 10fold); Ideonella dechloratans [Lindqvist 2012]

Localisation:
- cytoplasm; bacterium perc1ace, Stutzerimonas chloritidismutans [Giblin 2001, Wolterink 2003]
- cytoplasmic membrane; Proteus mirabilis [Oltmann 1976]
- membrane; bacterium perc1ace [Giblin 2001]
- particle-bound; Escherichia coli [Azoulay 1971]
- periplasm; Azospira oryzae, bacterium perc1ace, Dechlorosoma sp., Ideonella dechloratans [Kengen 1999, Giblin 2001, Steinberg 2005, Karlsson 2005, Baecklund 2009]

Source tissue:
- Rhodoplanes elegans grows only by perchlorate reduction but not by chlorate reduction; Rhodoplanes elegans [Barnum 2020]
- Rhodoplanes piscinae grows only by perchlorate reduction but not by chlorate reduction; Rhodoplanes piscinae [Barnum 2020]
- Rhodoplanes roseus grows only by chlorate reduction but not by perchlorate reduction; Rhodoplanes roseus [Barnum 2020]
- cell grow at 7.6-27% NaCl; Haloferax mediterranei [Liebensteiner 2016]
- cell growth at 0-2% NaCl; Moorella glycerini [Liebensteiner 2016]
- cell growth at 8.8-26.2% NaCl; Haloferax denitrificans [Liebensteiner 2016]
- cell growth at 9.9-14.6% NaCl; Haloferax volcanii [Liebensteiner 2016]
- cell growth at up to 4% NaCl; Stutzerimonas chloritidismutans [Liebensteiner 2016]
- cells are grown at 0.03% NaCl; Moorella stamsii [Liebensteiner 2016]
- cells grown at 0.1% NaCl; Sulfurospirillum multivorans [Liebensteiner 2016]
- optimal cell growth at 0% NaCl; Moorella humiferrea [Liebensteiner 2016]
- optimal cell growth at 1% NaCl; Moorella perchloratireducens, Moorella mulderi [Liebensteiner 2016]
- optimal cell growth at 1.5-2.5% NaCl; Sedimenticola selenatireducens [Liebensteiner 2016]
- optimal cell growth at 19.8-22.8% NaCl; Haloarcula marismortui [Liebensteiner 2016]
- optimal cell growth at 2% NaCl; Shewanella algae [Liebensteiner 2016]
- optimal cell growth at 25% NaCl; Haloarcula vallismortis [Liebensteiner 2016]
- optimal cell growth at 4% NaCl; Sedimenticola selenatireducens [Liebensteiner 2016]
- optimal growth at 3% NaCl; Arcobacter sp. CAB [Liebensteiner 2016]

Subunits:
- x * 37000, calculated for beta-subunit; Dechloromonas agitata [Bender 2005]
- dimer (alpha, beta, 1 * 100000 + 1 * 40000, SDS-PAGE); Dechlorosoma sp. [Steinberg 2005]
- hexamer (alpha3,beta3, 3 * 95000 + 3* 40000, each dimer: alpha and beta contains 1 Mo, 1 Se and 10 Fe, SDS-PAGE); Azospira oryzae [Kengen 1999]
- oligomer (alpha, beta, gamma and delta subunit peptides are identified from bacterial culture using mass spectrometry); Dechlorosoma sp. [Bansal 2009]
- trimer; Ideonella dechloratans [Karlsson 2005]
- trimer (1 * 75000 + 1 * 63000 + 1 * 56000, SDS-PAGE, 2-mercaptoethanol containing gels); Proteus mirabilis [Oltmann 1976]
- trimer (alphabetagamma, 1 * 60000 + 1 * 48000 + 1 * 27000, SDS-PAGE); Pseudomonas sp. [Steinberg 2005]
- trimer (alphabetagamma, 1 * 97000 + 1 * 38000 + 1 * 34000, SDS-PAGE, native mass by gel filtration); Stutzerimonas chloritidismutans [Wolterink 2003]

Molecular weight:
- 100000 Da (alpha, beta, 1 * 100000 + 1 * 40000, SDS-PAGE); Dechlorosoma sp. [Steinberg 2005]
- 167000 Da (gel filtration); Stutzerimonas chloritidismutans [Wolterink 2003]
- 180000 Da (gel filtration); Proteus mirabilis [Oltmann 1976]
- 27000 Da (alphabetagamma, 1 * 60000 + 1 * 48000 + 1 * 27000, SDS-PAGE); Pseudomonas sp. [Steinberg 2005]
- 34000 Da (alphabetagamma, 1 * 97000 + 1 * 38000 + 1 * 34000, SDS-PAGE, native mass by gel filtration); Stutzerimonas chloritidismutans [Wolterink 2003]
- 37000 Da (x * 37000, calculated for beta-subunit); Dechloromonas agitata [Bender 2005]
- 38000 Da (alphabetagamma, 1 * 97000 + 1 * 38000 + 1 * 34000, SDS-PAGE, native mass by gel filtration); Stutzerimonas chloritidismutans [Wolterink 2003]
- 40000 Da (alpha, beta, 1 * 100000 + 1 * 40000, SDS-PAGE); Dechlorosoma sp. [Steinberg 2005]
- 420000 Da (SDS-PAGE); Azospira oryzae [Kengen 1999]
- 48000 Da (alphabetagamma, 1 * 60000 + 1 * 48000 + 1 * 27000, SDS-PAGE); Pseudomonas sp. [Steinberg 2005]
- 56000 Da (1 * 75000 + 1 * 63000 + 1 * 56000, SDS-PAGE, 2-mercaptoethanol containing gels); Proteus mirabilis [Oltmann 1976]
- 60000 Da (alphabetagamma, 1 * 60000 + 1 * 48000 + 1 * 27000, SDS-PAGE); Pseudomonas sp. [Steinberg 2005]
- 63000 Da (1 * 75000 + 1 * 63000 + 1 * 56000, SDS-PAGE, 2-mercaptoethanol containing gels); Proteus mirabilis [Oltmann 1976]
- 75000 Da (1 * 75000 + 1 * 63000 + 1 * 56000, SDS-PAGE, 2-mercaptoethanol containing gels); Proteus mirabilis [Oltmann 1976]
- 95000 Da (alpha3,beta3, 3 * 95000 + 3* 40000, each dimer: alpha and beta contains 1 Mo, 1 Se and 10 Fe, SDS-PAGE); Azospira oryzae [Kengen 1999]
- 97000 Da (alphabetagamma, 1 * 97000 + 1 * 38000 + 1 * 34000, SDS-PAGE, native mass by gel filtration); Stutzerimonas chloritidismutans [Wolterink 2003]

References:
[Oltmann 1976] Oltmann, L.F.; Reijnders, W.N.M.; Stouthamer, A.H. Characterization of purified nitrate reductase A and chlorate reductase C from Proteus mirabilis (1976), Arch. Microbiol., 1111, 25-35.
[Oltmann 1979] Oltmann, L.F.; Claassen, V.P.; Kastelein, P.; Reijnders, W.N.M.; Stouthamer, A.H. Influence of tungstate on the formation and activities of four reductases in Proteus mirabilis: identification of two new molybdo-enzymes: chlorate reductase and tetrathionate reductase (1979), FEBS Lett., 106, 43-46.
[Azoulay 1971] Azoulay, E.; Mutaftschiev, S.; Rosado de Sousa, M.L.M. Study of chlorate-resistant mutants in Escherichia coli K 12 (1971), Biochim. Biophys. Acta, 237, 579-590.
[Roldan 1994] Roldan, M.D.; Reyes, F.; Moreno-Vivian, C.; Castillo, F. Chlorate and nitrate reduction in the phototrophic bacteria Rhodobacter capsulatus and Rhodobacter sphaeroides (1994), Curr. Microbiol., 29, 241-245.
[Kengen 1999] Kengen, S.W.M.; Rikken, G.B.; Hagen, W.R.; Van Ginkel, C.G.; Stams, A.J.M. Purification and characterization of (per)chlorate reductase from the chlorate-respiring strain GR-1 (1999), J. Bacteriol., 181, 6706-6711.
[Giblin 2001] Giblin, T.; Frankenberger, W.T., Jr. Perchlorate and nitrate reductase activity in the perchlorate-respiring bacterium perclace (2001), Microbiol. Res., 156, 311-315.
[Steinberg 2005] Steinberg, L.M.; Trimble, J.J.; Logan, B.E. Enzymes responsible for chlorate reduction by Pseudomonas sp. are different from those used for perchlorate reduction by Azospira sp (2005), FEMS Microbiol. Lett., 247, 153-159.
[Wolterink 2003] Wolterink, A.F.; Schiltz, E.; Hagedoorn, P.L.; Hagen, W.R.; Kengen, S.W.; Stams, A.J. Characterization of the chlorate reductase from Pseudomonas chloritidismutans (2003), J. Bacteriol., 185, 3210-3213.
[Karlsson 2005] Karlsson, J.; Nilsson, T. The C subunit of Ideonella dechloratans chlorate reductase: expression, purification, refolding, and heme reconstitution (2005), Protein Expr. Purif., 41, 306-312.
[Bender 2005] Bender, K.S.; Shang, C.; Chakraborty, R.; Belchik, S.M.; Coates, J.D.; Achenbach, L.A. Identification, characterization, and classification of genes encoding perchlorate reductase (2005), J. Bacteriol., 187, 5090-5096.
[Weelink 2008] Weelink, S.A.; Tan, N.C.; ten Broeke, H.; van den Kieboom, C.; van Doesburg, W.; Langenhoff, A.A.; Gerritse, J.; Junca, H.; Stams, A.J. Isolation and characterization of Alicycliphilus denitrificans strain BC, which grows on benzene with chlorate as the electron acceptor (2008), Appl. Environ. Microbiol., 74, 6672-6681.
[Baecklund 2009] Baecklund, A.S.; Bohlin, J.; Gustavsson, N.; Nilsson, T. Periplasmic c cytochromes and chlorate reduction in Ideonella dechloratans (2009), Appl. Environ. Microbiol., 75, 2439-2445.
[Mehboob 2009] Mehboob, F.; Junca, H.; Schraa, G.; Stams, A.J. Growth of Pseudomonas chloritidismutans AW-1(T) on n-alkanes with chlorate as electron acceptor (2009), Appl. Microbiol. Biotechnol., 83, 739-747.
[Bansal 2009] Bansal, R.; Deobald, L.A.; Crawford, R.L.; Paszczynski, A.J.; Biodegradation 20, 603-620 (2009) Proteomic detection of proteins involved in perchlorate and chlorate metabolism
[Bansal 2011] Bansal, R.; Crawford, R.L.; Paszczynski, A.J. Peptide Biomarkers as Evidence of Perchlorate Biodegradation (2011), Appl. Environ. Microbiol., 77, 810-820.
[Balk 2010] Balk, M.; Mehboob, F.; van Gelder, A.H.; Rijpstra, W.I.; Damste, J.S.; Stams, A.J. (Per)chlorate reduction by an acetogenic bacterium, Sporomusa sp., isolated from an underground gas storage (2010), Appl. Microbiol. Biotechnol., 88, 595-603.
[Lindqvist 2012] Lindqvist, M.H.; Johansson, N.; Nilsson, T.; Rova, M. Expression of chlorite dismutase and chlorate reductase in the presence of oxygen and/or chlorate as the terminal electron acceptor in Ideonella dechloratans (2012), Appl. Environ. Microbiol., 78, 4380-4385.
[Martínez-Espinosa 2015] Martínez-Espinosa, R.M.; Richardson, D.J.; Bonete, M.J. Characterisation of chlorate reduction in the haloarchaeon Haloferax mediterranei (2015), Biochim. Biophys. Acta, 1850, 587-594.
[Liebensteiner 2016] Liebensteiner, M.G.; Oosterkamp, M.J.; Stams, A.J.M. Microbial respiration with chlorine oxyanions diversity and physiological and biochemical properties of chlorate and perchlorate-reducing microorganisms (2016), Ann. N. Y. Acad. Sci., 1365, 59-72 .
[Hellberg Lindqvist 2015] Hellberg Lindqvist, M.; Nilsson, T.; Sundin, P.; Rova, M. Chlorate reductase is cotranscribed with cytochrome c and other downstream genes in the gene cluster for chlorate respiration of Ideonella dechloratans (2015), FEMS Microbiol. Lett., 362, fnv019 .
[Barnum 2020] Barnum, T.P.; Coates, J.D. An uncharacterized clade in the DMSO reductase family of molybdenum oxidoreductases is a new type of chlorate reductase (2020), Environ. Microbiol. Rep., 12, 534-539 .